Protein: CDH5 (cadherin 5)
Species: Homo sapiens
Database: PhosphoSitePlus regulatory sites
Protein type: Cell adhesion; Membrane protein, integral; Motility/polarity/chemotaxis
UniProt: P33151

Modified sites with a known effect (4):
- Y658 phosphorylation: GEMDTTSyDVSVLNS | function: molecular association, regulation | process: carcinogenesis, inhibited; cell motility, induced; cell adhesion, induced; transcription, induced; signaling pathway regulation; cell motility, altered; cell adhesion, altered; cytoskeletal reorganization | protein binding: CTNNB1 (induced); GPSM2 (induced); CTNND1 (disrupted) | PMID 16027153; 21037229; 25447529; 28712573; 33836597; 36797281
- S665 phosphorylation: YDVSVLNsVRRGGAK | function: intracellular localization | PMID 18194650
- Y685 phosphorylation: LDARPSLyAQVQKPP | function: receptor internalization, induced; molecular association, regulation | protein binding: CSK (induced) | PMID 16909109; 33712448
- Y731 phosphorylation: PYDTLHIyGYEGSES | domain CADH_Y-type_LIR | function: molecular association, regulation; receptor internalization, inhibited | process: carcinogenesis, inhibited; cell motility, inhibited; cell adhesion, inhibited; endocytosis, inhibited | protein binding: CTNNB1 (disrupted) | PMID 16027153; 33604918; 34692535
